Arteries
Organism: Homo sapiens
Source: UniProt tissue, tissue

Members (4):
- GPBP1, HLA-E, LMNA, TMIGD2